A lipid-related gene of Rattus norvegicus (LIPID MAPS Proteome Database).

KEGG pathways: Wnt signaling pathway
Reactome pathways: disassembly of the destruction complex and recruitment of AXIN to the membrane; Disease; misspliced LRP5 mutants have enhanced beta-catenin-dependent signaling; negative regulation of TCF-dependent signaling by WNT ligand antagonists; regulation of FZD by ubiquitination; RNF mutants show enhanced WNT signaling and proliferation; Signaling by Wnt; Signaling by WNT in cancer; Signal Transduction; TCF dependent signaling in response to WNT; XAV939 inhibits tankyrase, stabilizing AXIN
GO function: apolipoprotein binding (IBA); coreceptor activity (IBA); coreceptor activity involved in Wnt signaling pathway (IEA); kinase inhibitor activity (IEA); low-density lipoprotein receptor activity (IBA); toxin transporter activity (IEA); Wnt-activated receptor activity (IBA); Wnt-protein binding (IBA)
GO process: anterior/posterior pattern specification (IBA); axis elongation involved in somitogenesis (IBA); bone morphogenesis (IBA); bone remodeling (IBA); branching involved in mammary gland duct morphogenesis (IBA); canonical Wnt signaling pathway (IMP); canonical Wnt signaling pathway involved in cardiac neural crest cell differentiation involved in heart development (IEA); canonical Wnt signaling pathway involved in positive regulation of cardiac outflow tract cell proliferation (IEA); cell migration involved in gastrulation (IEA); cellular response to cholesterol (IEA); cerebellum morphogenesis (IBA); cerebral cortex cell migration (IEA); cerebral cortex development (IBA); convergent extension (IBA); dopaminergic neuron differentiation (IEA); embryonic camera-type eye morphogenesis (IBA); embryonic digit morphogenesis (IEA); embryonic forelimb morphogenesis (IEA); embryonic hindlimb morphogenesis (IEA); embryonic limb morphogenesis (IBA); embryonic pattern specification (IBA); embryonic retina morphogenesis in camera-type eye (IBA); external genitalia morphogenesis (IBA); face morphogenesis (IBA); forebrain radial glial cell differentiation (IEA); formation of radial glial scaffolds (IEA); gastrulation with mouth forming second (IBA); heart looping (IEA); mammary placode formation (IEA); midbrain development (IBA); midbrain-hindbrain boundary development (IBA); negative regulation of epithelial cell proliferation (IEA); negative regulation of fat cell differentiation (IEA); negative regulation of planar cell polarity pathway involved in cardiac muscle tissue morphogenesis (IEA); negative regulation of planar cell polarity pathway involved in cardiac right atrium morphogenesis (IEA); negative regulation of planar cell polarity pathway involved in neural tube closure (IEA); negative regulation of planar cell polarity pathway involved in outflow tract morphogenesis (IEA); negative regulation of planar cell polarity pathway involved in pericardium morphogenesis (IEA); negative regulation of planar cell polarity pathway involved in ventricular septum morphogenesis (IEA); negative regulation of protein serine/threonine kinase activity (IEA); negative regulation of smooth muscle cell apoptotic process (IEA); neural crest cell differentiation (IBA); neural crest formation (IBA); neural tube closure (IBA); odontogenesis of dentin-containing tooth (IBA); palate development (IBA); pericardium morphogenesis (IBA); positive regulation of apoptotic process (IEA); positive regulation of bone resorption (IEA); positive regulation of canonical Wnt signaling pathway (IEA); positive regulation of cell cycle (IEA); positive regulation of cytosolic calcium ion concentration (IMP); positive regulation of mesenchymal cell proliferation (IEA); positive regulation of ossification (IEA); positive regulation of sequence-specific DNA binding transcription factor activity (IBA); positive regulation of transcription from RNA polymerase II promoter (IBA); positive regulation of Wnt signaling pathway involved in dorsal/ventral axis specification (IEA); post-anal tail morphogenesis (IEA); primitive streak formation (IBA); receptor-mediated endocytosis of low-density lipoprotein particle involved in cholesterol transport (IBA); regulation of cell development (IEA); regulation of fat cell differentiation (IBA); regulation of ossification (IBA); regulation of transcription, DNA-templated (IMP); response to folic acid (IEA); response to peptide hormone (IEP); single organismal cell-cell adhesion (IMP); synaptic transmission (IMP); thalamus development (IBA); trachea cartilage morphogenesis (IBA); Wnt signaling pathway involved in dorsal/ventral axis specification (IBA); Wnt signaling pathway involved in forebrain neuroblast division (IEA); Wnt signaling pathway involved in somitogenesis (IBA)
GO component: caveola (IBA); cell surface (IBA); cytoplasmic vesicle (IEA); early endosome (IEA); Golgi apparatus (IEA); integral component of membrane (IEA); neuronal cell body (IDA); plasma membrane (IBA); receptor complex (IBA); synapse (IDA)
Domains: Epidermal growth factor-like domain; LDLR class B repeat; Low-density lipoprotein (LDL) receptor class A repeat; Low-density lipoprotein (LDL) receptor class A, conserved site; Six-bladed beta-propeller, TolB-like

Together, these records describe Lrp6, low density lipoprotein receptor-related protein 6 (Rattus norvegicus).